evs

Organism: Plasmodium falciparum 3D7
Source: Malaria Parasite Metabolic Pathways (MPMP)

Proteins in the map:
- PF3D7_0621000
